Possible Homo sapiens genes, matched automatically to the figure's text: SMAD3, SMAD4, GADD45B, MAP2K7, PCNA, CDK6, CDK4

Caption: Schematic diagram of the pathway-pathway crosstalk via GADD45B. In this figure, the blue arrows represent the interaction with the P53 signaling pathway, the green arrows represent the interaction with the cell cycle pathway and the red arrows represent the interaction with the MAPK signaling pathway. Yellow arrows represent the interactions between GADD45B and genes that are not associated with ‘P53 signaling pathway’, ‘MAPK signaling pathway’ or ‘cell cycle’. Solid lines represent direct interactions; dashed lines represent indirect effects. GADD45B, growth arrest and DNA damage inducible β; UV, ultraviolet radiation; TGF-β, transforming growth factor-β; TNF-R, tumor necrosis factor receptor; NF-κB, nuclear factor-κB; CDK, cyclin-dependent kinase; CDC2, cyclin-dependent kinase 1; PCNA, proliferating cell nuclear antigen; MAPK, mitogen-activated protein kinase; MTK1, MAPK kinase kinase 4; MAP2K7, MAPK kinase 7; JNK, c-Jun N-terminal kinase.
Paper: Identification of key pathways and genes in lung carcinogenesis. Xiang Jin, et al. Oncol Lett. 2018 Oct;16(4):4185-4192. PMC6144915, F2
Pathway figure: Pathway-pathway crosstalk via GADD45B
